# photoreceptor cilium actin regulator
KEGG ortholog K24165
Symbol: PCARE

Diseases
* Retinitis pigmentosa (H00527)

Functional classification
* KEGG Orthology (KO) > Brite Hierarchies > Protein families: signaling and cellular processes > Cilium and associated proteins
* KEGG Orthology (KO) > Brite Hierarchies > Protein families: signaling and cellular processes > Cytoskeleton proteins
* Cilium and associated proteins > Primary cilia and associated proteins > Other primary cilia associated proteins
* Cytoskeleton proteins > Eukaryotic cytoskeleton proteins > Actin filaments / Microfilaments > Actin-binding proteins > Others

Genes in model organisms
* Homo sapiens (human): PCARE
* Mus musculus (house mouse): Pcare
* Rattus norvegicus (rat): Pcare
* Danio rerio (zebrafish): pcare1, pcare2

References
* Nishimura DY et al. Discovery and functional analysis of a retinitis pigmentosa gene, C2ORF71. Am J Hum Genet 86:686-95 (2010) PMID:20398886
